morphine biosynthesis

Organisms with evidence: Papaver somniferum
Source: PlantCyc 17.0

Identifier: PWY-5270
Pathway class: Isoquinoline and Benzylisoquinoline Alkaloid Biosynthesis
Linked pathways: (R)-reticuline -> laudanine biosynthesis; (S)-reticuline -> (S)-reticuline biosynthesis I
Expected taxonomic range: Papaveraceae
References: PMID 15110683, 8537369, 7588736

Summary:
Morphine and its precursor codeine are highly important medicinal alkaloids. Although pharmaceutical synthesis of these compounds has been successful for many years, a commercially feasible total chemical synthesis of morphine has not been achieved. That fact has stimulated recent interests in dissecting the biosynthetic pathway, and the possible development of a combined chemical and enzymatic synthesis alternative. The biosynthetic morphine pathway is restricted to certain members of the genus Papaver. The best known is P. somniferum (opium poppy). The accumulation of morphine is restricted to laticifer cells. However, many enzymes of the pathway are localized to sieve elements, and their corresponding gene transcripts to associated companion cells. All enzymes characterized for this pathway show high substrate specificities and stereo-selectivities. Interestingly, all four oxidoreductases of this pathway are strictly NADPH-dependent. NADH cannot replace NADPH. The intermediate alkaloid salutaridinol-7-O-acetate is unstable. At pH 8-9, it is spontaneously converted to thebaine.

Reactions in order:
1. (S)-reticuline + dioxygen + a reduced [NADPH-hemoprotein reductase] => 1,2-dehydroreticuline + H2O + an oxidized [NADPH-hemoprotein reductase] (EC 1.14.19.54; RXN-8142)
   enzyme: 1,2-dehydroreticuline synthase [Papaver somniferum], gene not recorded; located in vesicle; evidence: PMID 15110683. Note: The opium poppy 1,2-dehydroreticuline synthase (DRS) was partially purified, due to difficulties for further purification. The enzyme does not require redox cofactors for activity, among the tested are FAD, FMN, NAD and NADP. It accepts both (S)-reticuline and (S)-norreticuline as substrates.
2. 1,2-dehydroreticuline + NADPH + H+ <=> (R)-reticuline + NADP+ (EC 1.5.1.27; 1.5.1.27-RXN)
   enzyme: 1,2-dehydroreticuline reductase [Papaver somniferum], gene not recorded; inhibited by (S)-reticuline, (R)-reticuline, salutaridine. Note: 1,2-dehydroreticuline reductase (DRR) was purified from opium poppy. The enzyme is strictly NADPH-dependent. Substitution of NADPH with NADH completely rendered enzyme activity. It stereo-specifically reduces 1,2-dehydroreticuline to (R)-reticuline, and has a high substrate specificity for 1,2-dehydroreticuline. Neither 1,2-dehydronorreticuline, or 1,2-dehydrococlaurine are utilized by this enzyme.
3. (R)-reticuline + dioxygen + a reduced [NADPH-hemoprotein reductase] => salutaridine + H2O + an oxidized [NADPH-hemoprotein reductase] (EC 1.14.19.67; 1.1.3.35-RXN)
   enzyme: salutaridine synthase [Papaver somniferum], encoded by CYP719B1; inhibited by carbon monoxide. Note: Salutaridine synthase (STS) activity was detected in the microsomal cell fraction of opium poppy. It is a cytochrome P-450-dependent oxidase. The enzyme activity is strictly NADPH-dependent. NADH cannot substitute NADPH. The enzyme shows high substrate specificity with (R)-reticuline. Neither (R)-norreticuline, (R)-coclaurine, nor (S)-reticuline can be utilized. The enzyme activity has been detected in opium poppy shoots, roots, and capsules, but not in latex.
4. H+ + NADPH + salutaridine <=> NADP+ + salutaridinol (EC 1.1.1.248; 1.1.1.248-RXN)
   enzyme: salutaridine:NADPH 7-oxidoreductase [Papaver somniferum], encoded by SALR. Note: Salutaridine 7-oxidoreductase (SOR) was purified from opium poppy. The enzyme is strictly NADPH-dependent. Substitution of NADPH with NADH completely rendered enzyme activity. In addition to the physiological forward reaction forming stereo-specific (7S) salutaridinol, it also catalyzes the reverse reaction. However the two activities have drastic different pH optimums. The forward reduction has an optimum pH in the range of 6-6.5, whereas the optimum pH for the reverse oxidation is between 9 and 9.5. The poppy SOR shows high substrate specificity for salutaridine and (7S) salutaridinol. The enzyme activity has been detected in opium poppy cell culture, shoots, roots, and capsules. No activity can be detected in leaves, immature seeds, or latex. Salutaridine 7-oxidoreductase is restricted to the genus Papaver. Even within this genus, the enzyme activity has only been detected for P. somniferum and P. bracteatum.
5. salutaridinol + acetyl-CoA => 7-O-acetylsalutaridinol + coenzyme A (EC 2.3.1.150; 2.3.1.150-RXN)
   enzyme: acetyl-CoA:salutaridinol-7-O-acetyltransferase [Papaver somniferum], encoded by salAT; inhibited by codeinone, Zn2+, diethyldithiocarbamate, Cu2+, Cd2+, salutaridine, thebaine, 8-hydroxyquinoline, o-phenanthroline; evidence: PMID 8537369. Note: Salutaridinol-7-O-acetyltransferase (SAT) was purified from opium poppy. The poppy SAT is a highly substrate-specific and stereo-selective enzyme. (7S) salutaridinol, not the (7R) epimer is accepted as a substrate. Among the other possible substrates tested, only nudaurine, a natural alkaloid from P. nudicaule, can be accepted. Regarding the co-substrate, only n-propionyl-CoA can replace acetyl-CoA. Acetoacetyl-CoA, malonyl-CoA, or succinyl-CoA is not accepted. The enzyme activity has been detected in opium poppy shoots, roots, capsules, leaves, as well as in cell cultures. Salutaridinol-7-O-acetyltransferase is only found in P. somniferum and P. bracteatum.
6. 7-O-acetylsalutaridinol => H+ + thebaine + acetate (EC 4.2.99.24; RXN-8144)
   no enzyme is linked to this step in the database
7. thebaine + 2-oxoglutarate + dioxygen => neopinone + formaldehyde + succinate + CO2 (EC 1.14.11.31; RXN-8147)
   enzyme: thebaine 6-O-demethylase [Papaver somniferum], encoded by T6ODM; evidence: PMID 20228795, 16643838. Note: The enzymes responsible for O-demethylation at positions 6 and 3 of morphine remained enigmatic long after the rest of the morphine biosynthetic enzymes have been discovered. The genes were finally identified by differential gene expression analysis of a mutant opium poppy that accumulates high levels of thebaine and oripavine but not morphine or codeine. Eight cDNAs were identified, and one of them encoded a putative 2-oxoglutarate/Fe(II)-dependent dioxygenase. This is a family of nonheme iron enzymes that oxidize their primary substrates while decomposing a 2-oxoglutarate cosubstrate to form succinate and CO2. Querying an opium poppy expressed sequence tag database with the amino acid sequence of this cDNA led to the identification of two additional highly conserved homologs. All three cDNAs were cloned, expressed in E. coli as hexahistidine fusion proteins, and purified to homogeneity. The purified proteins were assayed in vitro for potential demethylation acticity, and two of them were found to catalyze the 6-O-demethylation of thebaine and oripavine, and the 3-O-demethylation of codeine and thebaine, respectively. These two genes were named T6ODM and CODM, respectively. Kinetic analysis of the reactions with the different substrates suggests that the pathway through codeinone is the preferred route in morphine biosynthesis in vivo. The formation of formaldehyde as a product was confirmed. In addition, the genes were silenced in planta by using virus-induced gene silencing. As expected the T6ODM gene-specific constructs resulted in a near-complete metabolic block at thebaine, while the CODM gene-specific construct caused a substantial increase in codeine accumulation.
8. neopinone <=> codeinone (EC 5.3.3.24; RXN-8150)
   no enzyme is linked to this step in the database
9. H+ + NADPH + codeinone => NADP+ + codeine (EC 1.1.1.247; 1.1.1.247-RXN)
   enzyme: codeinone reductase [Papaver somniferum], gene not recorded; evidence: PMID 7588736. Note: Codeinone reductase (COR) was purified from opium poppy cell culture. The enzyme is strictly NADPH-dependent. Substitution of NADPH with NADH completely rendered enzyme activity. In addition to the physiological forward reaction forming codeine, it also catalyzes the reverse reaction. However the two activities have drastic different pH optimums. The forward reduction has an optimum pH of 7.0, whereas the optimum pH for the reverse oxidation is 9.1. The poppy COR is highly substrate-specific. Only codeinone and morphinone are reduced in the forward reaction. In the reverse reaction, codeine, morphine, and dihydrocodeine are accepted. The enzyme activity has been detected in opium poppy cell culture, capsules, shoots, roots, and leaves. Two COR isozymes were purified from opium poppy capsules. The enzyme properties of these two isozymes differ slightly from the one purified from cell culture.
   enzyme: codeinone reductase [Papaver somniferum], encoded by COR1.1; evidence: PMID 10417697. Note: Four full length cDNA clones (COR1.1, COR1.2, COR1.3, and COR1.4) have been isolated and characterized from opium poppy. They share high sequence similarity as well as physical and biochemical properties.
10. codeine + 2-oxoglutarate + dioxygen => morphine + formaldehyde + succinate + CO2 (EC 1.14.11.32; RXN-8152)
   enzyme: codeine O-demethylase [Papaver somniferum], encoded by CODM; evidence: PMID 20228795, 16643838. Note: The enzymes responsible for O-demethylation at positions 6 and 3 of morphine remained enigmatic long after the rest of the morphine biosynthetic enzymes have been discovered. The genes were finally identified by differential gene expression analysis of a mutant opium poppy that accumulates high levels of thebaine and oripavine but not morphine or codeine. Eight cDNAs were identified, and one of them encoded a putative 2-oxoglutarate/Fe(II)-dependent dioxygenase. This is a family of nonheme iron enzymes that oxidize their primary substrates while decomposing a 2-oxoglutarate cosubstrate to form succinate and CO2. Querying an opium poppy expressed sequence tag database with the amino acid sequence of this cDNA led to the identification of two additional highly conserved homologs. All three cDNAs were cloned, expressed in E. coli as hexahistidine fusion proteins, and purified to homogeneity. The purified proteins were assayed in vitro for potential demethylation acticity, and two of them were found to catalyze the 6-O-demethylation of thebaine and oripavine, and the 3-O-demethylation of codeine and thebaine, respectively. These two genes were named T6ODM and CODM, respectively. Kinetic analysis of the reactions with the different substrates suggests that the pathway through codeinone is the preferred route in morphine biosynthesis in vivo. The formation of formaldehyde as a product was confirmed. In addition, the genes were silenced in planta by using virus-induced gene silencing. As expected the T6ODM gene-specific constructs resulted in a near-complete metabolic block at thebaine, while the CODM gene-specific construct caused a substantial increase in codeine accumulation.
11. thebaine + 2-oxoglutarate + dioxygen => oripavine + formaldehyde + succinate + CO2 (EC 1.14.11.32; RXN-8149)
   enzyme: thebane O-demethylase [Papaver somniferum], encoded by CODM; evidence: PMID 20228795, 16643838. Note: The enzymes responsible for O-demethylation at positions 6 and 3 of morphine remained enigmatic long after the rest of the morphine biosynthetic enzymes have been discovered. The genes were finally identified by differential gene expression analysis of a mutant opium poppy that accumulates high levels of thebaine and oripavine but not morphine or codeine. Eight cDNAs were identified, and one of them encoded a putative 2-oxoglutarate/Fe(II)-dependent dioxygenase. This is a family of nonheme iron enzymes that oxidize their primary substrates while decomposing a 2-oxoglutarate cosubstrate to form succinate and CO2. Querying an opium poppy expressed sequence tag database with the amino acid sequence of this cDNA led to the identification of two additional highly conserved homologs. All three cDNAs were cloned, expressed in E. coli as hexahistidine fusion proteins, and purified to homogeneity. The purified proteins were assayed in vitro for potential demethylation acticity, and two of them were found to catalyze the 6-O-demethylation of thebaine and oripavine, and the 3-O-demethylation of codeine and thebaine, respectively. These two genes were named T6ODM and CODM, respectively. Kinetic analysis of the reactions with the different substrates suggests that the pathway through codeinone is the preferred route in morphine biosynthesis in vivo. The formation of formaldehyde as a product was confirmed. In addition, the genes were silenced in planta by using virus-induced gene silencing. As expected the T6ODM gene-specific constructs resulted in a near-complete metabolic block at thebaine, while the CODM gene-specific construct caused a substantial increase in codeine accumulation.
   follows step 6
12. oripavine + 2-oxoglutarate + dioxygen => morphinone + formaldehyde + succinate + CO2 (EC 1.14.11.31; RXN-8151)
   enzyme: oripavine 6-O-demethylase [Papaver somniferum], encoded by T6ODM; evidence: PMID 20228795, 16643838. Note: The enzymes responsible for O-demethylation at positions 6 and 3 of morphine remained enigmatic long after the rest of the morphine biosynthetic enzymes have been discovered. The genes were finally identified by differential gene expression analysis of a mutant opium poppy that accumulates high levels of thebaine and oripavine but not morphine or codeine. Eight cDNAs were identified, and one of them encoded a putative 2-oxoglutarate/Fe(II)-dependent dioxygenase. This is a family of nonheme iron enzymes that oxidize their primary substrates while decomposing a 2-oxoglutarate cosubstrate to form succinate and CO2. Querying an opium poppy expressed sequence tag database with the amino acid sequence of this cDNA led to the identification of two additional highly conserved homologs. All three cDNAs were cloned, expressed in E. coli as hexahistidine fusion proteins, and purified to homogeneity. The purified proteins were assayed in vitro for potential demethylation acticity, and two of them were found to catalyze the 6-O-demethylation of thebaine and oripavine, and the 3-O-demethylation of codeine and thebaine, respectively. These two genes were named T6ODM and CODM, respectively. Kinetic analysis of the reactions with the different substrates suggests that the pathway through codeinone is the preferred route in morphine biosynthesis in vivo. The formation of formaldehyde as a product was confirmed. In addition, the genes were silenced in planta by using virus-induced gene silencing. As expected the T6ODM gene-specific constructs resulted in a near-complete metabolic block at thebaine, while the CODM gene-specific construct caused a substantial increase in codeine accumulation.
13. NAD(P)H + morphinone + H+ <=> NAD(P)+ + morphine (EC 1.1.1.218; MORPHINE-6-DEHYDROGENASE-RXN)
   enzyme: codeinone reductase [Papaver somniferum], gene not recorded; evidence: PMID 7588736. Note: Codeinone reductase (COR) was purified from opium poppy cell culture. The enzyme is strictly NADPH-dependent. Substitution of NADPH with NADH completely rendered enzyme activity. In addition to the physiological forward reaction forming codeine, it also catalyzes the reverse reaction. However the two activities have drastic different pH optimums. The forward reduction has an optimum pH of 7.0, whereas the optimum pH for the reverse oxidation is 9.1. The poppy COR is highly substrate-specific. Only codeinone and morphinone are reduced in the forward reaction. In the reverse reaction, codeine, morphine, and dihydrocodeine are accepted. The enzyme activity has been detected in opium poppy cell culture, capsules, shoots, roots, and leaves. Two COR isozymes were purified from opium poppy capsules. The enzyme properties of these two isozymes differ slightly from the one purified from cell culture.
   enzyme: morphinone reductase [Papaver somniferum], encoded by COR1.1; evidence: PMID 10417697. Note: Four full length cDNA clones (COR1.1, COR1.2, COR1.3, and COR1.4) have been isolated and characterized from opium poppy. They share high sequence similarity as well as physical and biochemical properties.

Genes (6): CYP719B1, SALR, salAT, T6ODM, COR1, CODM
